Relations of Homo sapiens GBP2 in Comparative Toxicogenomics Database, through Pathway Commons
Gene-to-gene relations here were derived automatically, often by joining two papers through a shared chemical. They need not mean that one gene acts on the other.

GBP2 has its expression controlled by TGFB1 [PMID 30165855].
GBP2 is affected by (-)-demecolcine [PMID 23649840]; (-)-epigallocatechin 3-gallate [PMID 22079256]; 1-nitropyrene [PMID 19041380]; 17beta-estradiol [PMID 20660070, 20823114, 30165855]; 2,2',4,4'-Tetrabromodiphenyl ether [PMID 31675489]; 2,3,7,8-tetrachlorodibenzodioxine [PMID 19933214, 20106945, 21570461, 21632981, 22298810, 26377647 and 1 more]; 2,4,6-tribromophenol [PMID 31675489]; 2,4-dibromophenyl 2,4,6-tribromophenyl ether [PMID 31675489]; 4,4'-sulfonyldiphenol [PMID 25912373]; 5-azacytidine [PMID 20823114]; Arsenic [PMID 32525701]; BKM120 [PMID 36139627]; CGP 52608 [PMID 28238834]; Enterolactone [PMID 19167446]; Lactic Acid [PMID 30851411]; N(alpha)-methyl-L-tryptophan [PMID 31054353]; Resveratrol [PMID 23557933]; S-(1,2-dichlorovinyl)-L-cysteine [PMID 35811015]; Vincristine [PMID 23649840]; aflatoxin B1 [PMID 19770486, 20106945, 21632981, 27153756]; all-trans-retinoic acid [PMID 16249480, 23830798, 33167477]; amiodarone [PMID 19774075]; benzo[a]pyrene [PMID 20106945, 21632981, 22316170, 23735875, 26238291, 27901495]; bis(2-ethylhexyl) phthalate [PMID 28085963, 31163220]; bisphenol A [PMID 22576693, 25912373, 30816183, 31715268, 32528016, 34186270 and 2 more].
GBP2 is affected by bortezomib [PMID 20977926]; bucladesine [PMID 20823114]; cadmium dichloride [PMID 26314618, 33453195]; calcitriol [PMID 21592394]; cisplatin [PMID 27594783]; copper(II) sulfate [PMID 19549813]; coumestrol [PMID 19167446]; cyclosporin A [PMID 20106945]; decabromodiphenyl ether [PMID 31675489]; diuron [PMID 25152437, 35967413]; doxorubicin [PMID 29803840]; formaldehyde [PMID 23649840, 27664576]; genistein [PMID 20884965]; hydroquinone [PMID 31256213]; leflunomide [PMID 28988120]; lipopolysaccharide [PMID 21461237, 27339419, 35811015]; medroxyprogesterone acetate [PMID 20823114]; methylarsonous acid [PMID 22108045]; methylmercury chloride [PMID 28001369, 31378766]; nickel atom [PMID 24768652]; ozone [PMID 23033980]; paracetamol [PMID 17202762, 21420995, 26690555, 29067470, 33387578]; perfluorononanoic acid [PMID 32588087]; potassium chromate [PMID 22079256]; progesterone [PMID 20660070].
GBP2 is affected by quinolin-8-ol [PMID 21632981]; silicon dioxide [PMID 25895662]; silver molecular entity [PMID 29703973]; sodium arsenite [PMID 12377979, 34032870]; sotorasib [PMID 36139627]; temozolomide [PMID 31758290]; testosterone [PMID 21592394]; testosterone enanthate [PMID 17440010]; trametinib [PMID 36139627]; urethane [PMID 28818685]; valproic acid [PMID 25979313]; zoledronic acid [PMID 24714768].
GBP2 is in a complex with RORA.